beta-Naphthoflavone
Bos taurus, Comparative Toxicogenomics Database, MeSH D019324

Beta-Naphthoflavone results in increased expression of mRNA:
- CYP1A1, CYP1B1 (PMID 25251150)

Beta-Naphthoflavone results in increased expression of protein:
- CYP1A1 (PMID 25251150)
